Category: COPI-coated vesicle
Organism: Homo sapiens
Source: UniProt location, location

Members (3):
CIDEB, DIPK2A, VMA22